Pathway figure: Simplified scheme of the PQQ biosynthetic pathway
Paper: Methods for Expression, Purification, and Characterization of PqqE, a Radical SAM Enzyme in the PQQ Biosynthetic Pathway. Wen Zhu, et al. Methods Enzymol. 2018;606:389-420. PMC6287933, F2

Caption: Simplified scheme of the PQQ biosynthetic pathway. PqqE catalyzes the first step in PQQ biosynthesis. The specific involvement of PqqF and PqqB within the pathway is under investigation. The roles of PqqA, PqqC, PqqE, and PqqD are now well established (see text).
